4-sulfocatechol degradation (MetaCyc pathway; reactions matched in BKMS-react)

1. 3-oxoadipate + NADP+ = 2-maleylacetate + NADPH + H+
   enzyme: maleylacetate reductase (EC 1.3.1.32)
   note: NAD+ (see R02988); natural substrates
   ids: KEGG R02989; MetaCyc MALEYLACETATE-REDUCTASE-RXN; BRENDA BR36814
2. 3-oxoadipate + NAD+ = 2-maleylacetate + NADH + H+
   enzyme: maleylacetate reductase (EC 1.3.1.32)
   note: NADP+ (see R02989); natural substrates
   ids: KEGG R02988; MetaCyc MALEYLACETATE-REDUCTASE-RXN_WOP; BRENDA BR36814_WOP
3. 4-sulfomuconolactone + H2O = maleylacetate + sulfite
   enzyme: 4-sulfomuconolactone hydrolase (EC 3.1.1.92)
   note: sulfolactone hydrolase; natural substrates
   ids: KEGG R05420; MetaCyc RXN-9733; BRENDA BR50133
4. 4-sulfocatechol + O2 = 3-sulfomuconate
   enzyme:  (EC 1.13.11); protocatechuate 3,4-dioxygenase (EC 1.13.11.3)
   note: natural substrates
   ids: KEGG R05278; MetaCyc RXN-9731; BRENDA BS288924
5. 3-Sulfomuconate <=> 4-Sulfolactone
   enzyme:  (EC 5.5.1); 3-carboxy-cis,cis-muconate cycloisomerase (EC 5.5.1.2); no enzyme assigned
   note: natural substrates
   ids: KEGG R05394; MetaCyc RXN-9732; BRENDA BS390762
Gene names in square brackets are Swiss-Prot proteins with that EC number.